L-valine biosynthesis in Nitrosomonas eutropha (strain DSM 101675 / C91 / Nm57)

Class: Amino-acid biosynthesis

Sub-pathway: L-valine from pyruvate
Step 2 of 4: Ketol-acid reductoisomerase (NADP(+)), gene ilvC (Neut_1260), UniProt Q0AGM0, EC 1.1.1.86
  (2R)-2,3-dihydroxy-3-methylbutanoate + NADP(+) = (2S)-2-acetolactate + NADPH + H(+) [RHEA:22068]
  (2R,3R)-2,3-dihydroxy-3-methylpentanoate + NADP(+) = (S)-2-ethyl-2-hydroxy-3-oxobutanoate + NADPH + H(+) [RHEA:13493]
  Cofactors: Mg(2+)
  Evidence for the pathway: by sequence model
Step 3 of 4: Dihydroxy-acid dehydratase, gene ilvD (Neut_2238), UniProt Q0ADX6, EC 4.2.1.9
  (2R)-2,3-dihydroxy-3-methylbutanoate => 3-methyl-2-oxobutanoate + H2O [RHEA:24809]
  (2R,3R)-2,3-dihydroxy-3-methylpentanoate => (S)-3-methyl-2-oxopentanoate + H2O [RHEA:27694]
  Cofactors: [2Fe-2S] cluster, Mg(2+)
  Evidence for the pathway: by sequence model
